# Itpk1, inositol 1,3,4-triphosphate 5/6 kinase (Mus musculus)

Lipid-related gene in the LIPID MAPS Proteome Database (LMP005842). Gene ID 217837. UniProt Q8BYN3.

Synonyms: BC031182
Map Location: 12 E 12
EC Number: 2.7.1.134
Catalytic Activity: ATP + 1D-myo-inositol 1,3,4-trisphosphate = ADP + 1D-myo-inositol 1,3,4,5-tetrakisphosphate.
Catalytic Activity: ATP + 1D-myo-inositol 1,3,4-trisphosphate = ADP + 1D-myo-inositol 1,3,4,6-tetrakisphosphate.
Catalytic Activity: ATP + 1D-myo-inositol 3,4,5,6- tetrakisphosphate = ADP + 1D-myo-inositol 1,3,4,5,6- pentakisphosphate.
Cofactor: Name=Mg(2+); Xref=ChEBI:CHEBI:18420; Evidence={ECO:0000250}; Note=Binds 2 magnesium ions per subunit. {ECO:0000250};
Function: Kinase that can phosphorylate various inositol polyphosphate such as Ins(3,4,5,6)P4 or Ins(1,3,4)P3. Phosphorylates Ins(3,4,5,6)P4 at position 1 to form Ins(1,3,4,5,6)P5. This reaction is thought to have regulatory importance, since Ins(3,4,5,6)P4 is an inhibitor of plasma membrane Ca(2+)-activated Cl(-) channels, while Ins(1,3,4,5,6)P5 is not. Also phosphorylates Ins(1,3,4)P3 on O-5 and O-6 to form Ins(1,3,4,6)P4, an essential molecule in the hexakisphosphate (InsP6) pathway. Also acts as an inositol polyphosphate phosphatase that dephosphorylate Ins(1,3,4,5)P4 and Ins(1,3,4,6)P4 to Ins(1,3,4)P3, and Ins(1,3,4,5,6)P5 to Ins(3,4,5,6)P4. May also act as an isomerase that interconverts the inositol tetrakisphosphate isomers Ins(1,3,4,5)P4 and Ins(1,3,4,6)P4 in the presence of ADP and magnesium. Probably acts as the rate-limiting enzyme of the InsP6 pathway. Modifies TNF-alpha-induced apoptosis by interfering with the activation of TNFRSF1A-associated death domain (By similarity). {ECO:0000250}.
Ptm: Acetylation by EP300 and CREBBP destabilizes ITPK1, and down- regulates enzymatic activity. Deacetylated by SIRT1 (By similarity). {ECO:0000250}.
Similarity: Belongs to the ITPK1 family. {ECO:0000305}.
Similarity: Contains 1 ATP-grasp domain. {ECO:0000255 PROSITE- ProRule:PRU00409}.
Subunit: Monomer. Interacts with GPS1/COPS1 (By similarity). {ECO:0000250}.
KEGG pathways: Inositol phosphate metabolism; Metabolic pathways
Reactome pathways: Synthesis of IP3 and IP4 in the cytosol; Synthesis of pyrophosphates in the cytosol
GO function: ATP binding (IEA); hydrolase activity (IEA); inositol-1,3,4-trisphosphate 5-kinase activity (IEA); inositol-1,3,4-trisphosphate 6-kinase activity (IEA); inositol tetrakisphosphate 1-kinase activity (IEA); isomerase activity (IEA); magnesium ion binding (IEA)
GO process: inositol trisphosphate metabolic process (IEA)
GO component: intracellular (IEA)
Domains: ATP-grasp fold; Inositol-tetrakisphosphate 1-kinase